gcga (ZFIN:ZDB-GENE-010219-1)
Organism: Danio rerio
Type: Gene Ontology causal activity model

Annotated activities:
- gcga has glucagon receptor binding [direct assay: DOI:10.1093/icb/40.2.246, PMID 19793957]
- gcga acts causally upstream of or within response to starvation [direct assay: PMID 19793957]
- gcga acts causally upstream of or within type B pancreatic cell development [mutant phenotype: PMID 25852199]